Sulfonylurea receptor agonist
KEGG drug group DG01508

## Class
- Antidiabetic agent

## Members
- Sulfonylurea
- D00336  Glyburide (USP); Glibenclamide (JP19/INN)  <JP/US>
- D00271  Chlorpropamide (JP19/USP/INN)
- DG00115  Tolbutamide
- D00380  Tolbutamide (JAN/USP/INN)
- D06177  Tolbutamide sodium, sterile
- D02427  Glibornuride (USAN/INN)
- D00379  Tolazamide (JAN/USP/INN)
- D02425  Carbutamide (INN)
- D00335  Glipizide (USP/INN)  <US>
- D02430  Gliquidone (INN)
- D01599  Gliclazide (JP19/INN)  <JP>
- D07117  Metahexamide (INN)
- D07118  Glisoxepide (INN)
- D00593  Glimepiride (JP19/USP/INN)  <JP/US>
- D00219  Acetohexamide (JP19/USP/INN)
- D01799  Glyclopyramide (JAN/INN)
- D02426  Glycyclamide (INN)
- D02428  Glisentide (INN)
- D02429  Glisolamide (INN)
- D04322  Gliamilide (USAN/INN)
- D04354  Glyhexamide (USAN/INN)
- D04355  Glyoctamide (USAN/INN)
- D04356  Glyparamide (USAN)
- D06186  Tolpyrramide (USAN/INN)
- D01356  Glymidine sodium (JAN/USAN/INN)
- Glinide
- D00594  Repaglinide (JAN/USP/INN)  <JP/US>
- D01111  Nateglinide (JP19/USP/INN)  <JP/US>
- D01854  Mitiglinide calcium hydrate (JP19)  <JP>
